Cyclohexanols
Homo sapiens, Comparative Toxicogenomics Database, MeSH D003511

Cyclohexanols results in increased expression of mRNA:
- EZR (PMID 29893927)
